Caption: The tumor immune microenvironment of colorectal cancer. DC activates T cells through the combination of the MHC and T cell receptors. Tregs inhibit the immune effects of T cells via the PD-1/PD-L1 axis. Both NK cells and T cells can kill tumor cells through the Fas/FasL pathway, the perforin-granzyme pathway, and by releasing TNF and IFN-γ. MDSCs can mediate the development of M2 macrophages and Tregs, which depends on IL-10, and produce TGF-β to induct Tregs. M0 macrophages polarize into M1 macrophages under the effect of LPS, IFN-γ, and TNF, while polarizing into M2 macrophages following induction by IL-4, IL-10, and IL-13. M1 macrophages also induce tumor cell apoptosis through phagocytosis, ADCC, and the release of TNF and NO. M2 secretes TGF-β and contributes to angiogenesis, promotes tumor cell EMT, and induces immunosuppressive microenvironment.
Paper: Macrophages, as a Promising Strategy to Targeted Treatment for Colorectal Cancer Metastasis in Tumor Immune Microenvironment. Yingru Zhang, et al. Front Immunol. 2021;12:685978. PMC8313969, F1
Pathway figure: Macrophages, as a Promising Strategy to Targeted Treatment for Colorectal Cancer Metastasis in Tumor Immune Microenvironment
